Biosynthesis of jerangolid A, jerangolid D in Sorangium cellulosum

Organism: Sorangium cellulosum (NCBI taxon 56)
Biosynthetic class: PKS
Locus: DQ897668.1
Annotation: completeness unknown, quality questionable.

Compounds
- jerangolid A: C22H32O5, 376.2250 Da; SMILES CC[C@H]1O[C@H](CC=C1C)C(\C)=C\[C@H](C)\C=C\[C@H]1CC(OC)=C(CO)C(=O)O1; bioactivity: antifungal; database ids npatlas:NPA02932, pubchem:10762085, chemspider:8937404
- jerangolid D: C22H32O4, 360.2301 Da; SMILES CC[C@@H]1C(=CC[C@@H](O1)/C(=C/[C@H](C)/C=C/[C@H]2CC(=C(C(=O)O2)C)OC)/C)C; bioactivity: antifungal; database ids chemspider:17273836

Genes, in cluster order
- ABK32280.1: conserved hypothetical protein
- jer1 (ABK32281.1): Jer1. predicted role: regulatory
- jer2 (ABK32282.1): Jer2
- jer3 (ABK32283.1): Jer3. predicted role: regulatory
- jer4 (ABK32284.1): Jer4. predicted role: regulatory
- jer5 (ABK32285.1): Jer5. predicted role: regulatory
- jer6 (ABK32286.1): Jer6
- jerA (ABK32287.1): JerA. predicted role: biosynthetic; domain order PKS_KS(Modular-KS) - PKS_AT - PKS_PP
- jerB (ABK32288.1): JerB. predicted role: biosynthetic; domain order PKS_Docking_Nterm - PKS_KS(Modular-KS) - PKS_AT - PKS_KR - PKS_PP - PKS_KS(Modular-KS) - PKS_AT - PKS_DH - PKS_ER - PKS_KR - PKS_PP - PKS_Docking_Cterm
- jerC (ABK32289.1): JerC. predicted role: biosynthetic; domain order PKS_KS(Modular-KS) - PKS_AT - PKS_DH - PKS_KR - PKS_PP - PKS_KS(Modular-KS) - PKS_AT - PKS_DH - PKS_KR - PKS_PP
- jerD (ABK32290.1): JerD. predicted role: biosynthetic; domain order PKS_KS(Modular-KS) - PKS_AT - PKS_DH - PKS_KR - PKS_PP - PKS_Docking_Cterm
- jerE (ABK32291.1): JerE. predicted role: biosynthetic; domain order PKS_KS(Modular-KS) - PKS_AT - PKS_KR - PKS_PP - PKS_KS(Modular-KS) - PKS_AT - PKS_PP - Thioesterase
- jerF (ABK32292.1): JerF
- jerP (ABK32293.1): JerP
- jerO (ABK32294.1): JerO. predicted role: biosynthetic, additional; domains Pyr_redox_2
- jerL (ABK32295.1): JerL
- jerM (ABK32296.1): JerM
- ABK32297.1: hypothetical protein
- ABK32298.1: hypothetical protein
- ABK32299.1: hypothetical protein
- jer7 (ABK32300.1): Jer7. predicted role: regulatory

References: PMID 17185223